Relations of Homo sapiens MRFAP1 in Comparative Toxicogenomics Database, through Pathway Commons
Gene-to-gene relations here were derived automatically, often by joining two papers through a shared chemical. They need not mean that one gene acts on the other.

MRFAP1 has its expression controlled by INS [PMID 28628672].
MRFAP1 is affected by 3-isobutyl-1-methyl-7H-xanthine [PMID 28628672]; 4,4'-sulfonyldiphenol [PMID 28628672]; Lactic Acid [PMID 30851411]; acrolein [PMID 32699268]; alpha-pinene [PMID 32699268]; bisphenol F [PMID 28628672]; cadmium atom [PMID 35301059]; chloropicrin [PMID 26352163]; dexamethasone [PMID 28628672]; doxorubicin [PMID 29803840]; indometacin [PMID 28628672]; ivermectin [PMID 32959892]; ozone [PMID 32699268]; sodium arsenite [PMID 29319823]; volatile organic compound [PMID 32699268].